tetrakis(4-benzoic acid)porphyrin
Bos taurus, Comparative Toxicogenomics Database, MeSH C480958

Interactions in context:
- [Paraquat co-treated with tetrakis(4-benzoic acid)porphyrin] results in increased expression of NOS3 mRNA (PMID 10679488)
